# ModE2 regulon

Organism: Rhodobacterales bacterium HTCC2654
Source: RegPrecise 3
Regulator type: Transcription factor
Regulation mode: repressor (activator)
Size: 3 genes in 1 operons
Method: comparative genomics reconstruction; positions are relative to the first gene's start codon

Regulated operons:
- RB2654_14140-modB-RB2654_14125. Site: GATATGTTTCAGTGAACATATC at -11 (score 5.6). Genes: RB2654_14140: Molybdenum ABC transporter, periplasmic molybdenum-binding protein ModA (TC 3.A.1.8.1); modB (RB2654_14135): Molybdate ABC transporter, permease protein; RB2654_14125: Molybdenum transport ATP-binding protein ModC (TC 3.A.1.8.1).

Biological process: Molybdenum homeostasis
Effector: Molybdate
Regulator family: ModE
Regulator locus tag: RB2654_14145
Regulog: ModE2 - Rhodobacterales
